Fasiglifam (USAN/INN)
KEGG drug D10336

Properties:
Formula: C29H32O7S
Exact mass: 524.1869
Mol weight: 524.6252

Efficacy:
Antidiabetic, Hypoglycemic, Free fatty acid receptor 1 (GPR40) agonist

Targets:
FFAR1

Classification:
Target-based classification of drugs > G Protein-coupled receptors > Rhodopsin family > Free fatty acid > FFAR1

Comment:
Chemical structure group: DG01681

Cross-references:
CAS: 1000413-72-8
PubChem: 172232430
ChEBI: 177451
PDB-CCD: 2YB[PDBj]
